Status-dependent regulation of Kyoto Encyclopedia of Genes and Genomes pathway hsa05016 Huntington’s disease at the cross-tissue level
Increased longevity due to sexual activity in mole-rats is associated with transcriptional changes in the HPA stress axis. Arne Sahm, et al. eLife. 2021;10:e57843. PMC8012063, Figure 4—figure supplement 5

The signal is mainly driven by the differential expression of the mitochondrial respiratory chain. Green/red color depicts the cross-tissue log2-fold-change (see legend for scale) with direction breeder/non-breeder.

Candidate Homo sapiens genes, from OCR of the figure and alias matching: HTT, MSN, SIN3A, RCOR1, REST, BDNF, HIP1, OPN1LW, TBP, SGPL1, ATF2, CREB5, CREB3, CREB3L3, ATF1, CREB1, CREM, CREB3L2, CREB3L1, CREB3L4, IFT57, TAF4, CASP3, NKRF, SOD2, PLCB3, PLCB4, PLCG1, PLCB1, PLCE1, PLCD4, PLCD3, PLCB2, PLCD1, PLCG2, PLCZ1, UCP1, TP53, GRIN1, GRIN2A, GRIN2D, GRIN2B, GRIN2C, GRIN3A, GRIN3B, BBC3, DLG4, CCL2, EIF4A3, CASP9
